Transcription factor: MAFB (MAF bZIP transcription factor B)
Organism: Homo sapiens
Source: CollecTRI
Content: signed transcription factor to target gene interactions collected from curated and text-mined resources

Activated targets (5):
- INS (insulin): ExTRI, GEREDB; PMID 16780794, 17360442, 18199433
- CD5L (CD5 molecule like): GEREDB; PMID 16127159
- GCG (glucagon): ExTRI, GEREDB, NTNU curated; PMID 16443760, 17360442, 17901057, 18199433, 18515495, 20592023, 21824254
- MMP12 (matrix metallopeptidase 12): GEREDB; PMID 16127159
- IFNA1 (interferon alpha 1): CytReg; PMID 20581830

Repressed targets (3):
- NFATC1 (nuclear factor of activated T cells 1): GEREDB; PMID 17158225
- OSCAR (osteoclast associated Ig-like receptor): GEREDB; PMID 17158225
- TFRC (transferrin receptor): ExTRI, GEREDB; PMID 8620536, 9209434

Targets with no sign in the literature, counted as activated by default (39):
- SCN5A (sodium voltage-gated channel alpha subunit 5): ExTRI; PMID 22753472
- CRYGD (crystallin gamma D): ExTRI; PMID 11842109
- HOXB1 (homeobox B1): GEREDB; PMID 8100767
- IFNB1 (interferon beta 1): CytReg, ExTRI, GEREDB; PMID 20581830
- TBP (TATA-box binding protein): ExTRI; PMID 17499043
- NUAK1 (NUAK family kinase 1): ExTRI; PMID 16044163
- MMP13 (matrix metallopeptidase 13): ExTRI, NTNU curated; PMID 22961837
- TRDMT1 (tRNA aspartic acid methyltransferase 1): ExTRI; PMID 22753472
- CCND2 (cyclin D2): TRRUST; PMID 15755896
- MAPK1 (mitogen-activated protein kinase 1): ExTRI; PMID 15121870
- HOXA3 (homeobox A3): GEREDB; PMID 11566863
- MAF (MAF bZIP transcription factor): ExTRI; PMID 11842109
- MAFA (MAF bZIP transcription factor A): ExTRI, GEREDB; PMID 18199433, 24520122
- MMP3 (matrix metallopeptidase 3): ExTRI; PMID 22961837
- PRDM1 (PR/SET domain 1): ExTRI, NTNU curated; PMID 22820162
- HOXB3 (homeobox B3): GEREDB; PMID 11566863, 9144291
- C1QA (complement C1q A chain): ExTRI, NTNU curated; PMID 22784578
- CRYAB (crystallin alpha B): ExTRI, NTNU curated; PMID 15522290
- SRC (SRC proto-oncogene, non-receptor tyrosine kinase): ExTRI; PMID 22753472
- CRYAA (crystallin alpha A): ExTRI; PMID 12081646
- HJV (hemojuvelin BMP co-receptor): ExTRI; PMID 22753472
- TNFSF11 (TNF superfamily member 11): ExTRI; PMID 17158225
- CCL2 (C-C motif chemokine ligand 2): ExTRI, IntAct; PMID 22820162
- ACAN (aggrecan): ExTRI; PMID 22961837
- PKD2 (polycystin 2, transient receptor potential cation channel): ExTRI; PMID 20592023
- FBP1 (fructose-bisphosphatase 1): ExTRI; PMID 23657116
- BRF1 (BRF1 general transcription factor IIIB subunit): ExTRI; PMID 16762835
- SPOCK1 (SPARC (osteonectin), cwcv and kazal like domains proteoglycan 1): ExTRI; PMID 22820162
- RASA1 (RAS p21 protein activator 1): ExTRI; PMID 2612385
- CDKN2A (cyclin dependent kinase inhibitor 2A): HTRI; PMID 19340300
- PDX1 (pancreatic and duodenal homeobox 1): ExTRI, GEREDB; PMID 18199433, 18522939
- PAPSS2 (3'-phosphoadenosine 5'-phosphosulfate synthase 2): ExTRI; PMID 22753472
- IL7R (interleukin 7 receptor): IntAct; PMID 24472656
- NPHS2 (NPHS2 stomatin family member, podocin): ExTRI; PMID 12217315
- CSNK2A2 (casein kinase 2 alpha 2): ExTRI; PMID 21383183
- CDX1 (caudal type homeobox 1): ExTRI; PMID 21098558
- PTH (parathyroid hormone): ExTRI; PMID 21713993
- MAFB (MAF bZIP transcription factor B): ExTRI; PMID 10642889, 17548468, 22753472, 22820162, 9477316
- NPRL3 (NPR3 like, GATOR1 complex subunit): ExTRI; PMID 19332055
